Enzyme: Transferred to 3.4.21.62 and 3.4.21.63 and 3.4.21.64 and 3.4.21.65 and 3.4.21.66 and 3.4.21.67
EC 3.4.4.16
Class: Hydrolases > Acting on peptide bonds (peptidases) > Peptidyl peptide hydrolases (deleted sub-subclass)

Comment
- Transferred entry: subtilopeptidase A. Now covered by the microbial serine proteinases EC 3.4.21.62 (subtilisin), EC 3.4.21.63 (oryzin), EC 3.4.21.64 (endopeptidase K), EC 3.4.21.65 (thermomycolin), EC 3.4.21.66 (thermitase) and EC 3.4.21.67 (ndopeptidase So)

History
- EC 3.4.4.16 created 1961, deleted 1972
